A biosynthetic gene cluster
Organism: Actinosynnema mirum DSM 43827 (NCBI taxon 446462)
Biosynthetic class: NRPS, Type I
Locus: CP001630.1, positions 3113324-3141040
Annotation: completeness unknown, quality questionable.

Genes, in cluster order
- Amir_2714 (ACU36649.1; 183 aa, - strand): transcriptional regulator, TetR family. predicted role: regulatory
- Amir_2715 (ACU36650.1; 301 aa, + strand): Luciferase-like monooxygenase. predicted role: biosynthetic, additional
- Amir_2716 (ACU36651.1; 941 aa, - strand): transcriptional regulator, LuxR family. predicted role: regulatory
- Amir_2717 (ACU36652.1; 353 aa, - strand): phospho-2-dehydro-3-deoxyheptonate aldolase. EC 2.5.1.54
- Amir_2718 (ACU36653.1; 467 aa, - strand): drug resistance transporter, EmrB/QacA subfamily. predicted role: transport
- Amir_2719 (ACU36654.1; 3410 aa, - strand): amino acid adenylation domain protein. predicted role: biosynthetic; domain order Condensation_Starter - AMP-binding - PCP - Epimerization - TIGR01720 - Condensation_DCL - AMP-binding - PCP - Epimerization - Condensation_DCL
- Amir_2720 (ACU36655.1; 261 aa, - strand): ABC transporter related. predicted role: transport
- Amir_2721 (ACU36656.1; 338 aa, - strand): transport system permease protein. predicted role: transport
- Amir_2722 (ACU36657.1; 332 aa, - strand): transport system permease protein. predicted role: transport
- Amir_2723 (ACU36658.1; 340 aa, - strand): periplasmic binding protein. predicted role: transport
- Amir_2724 (ACU36659.1; 311 aa, - strand): Siderophore-interacting protein. predicted role: other
- Amir_2726 (ACU36660.1; 558 aa, - strand): AMP-dependent synthetase and ligase. predicted role: biosynthetic, additional; domain order AMP-binding
- Amir_2727 (ACU36661.1; 503 aa, - strand): isochorismate synthase. predicted role: biosynthetic; domains EntC
- Amir_2728 (ACU36662.1; 256 aa, - strand): short-chain dehydrogenase/reductase SDR. predicted role: biosynthetic; domain order PKS_KR

Assembly line
Modules named Unk have no recorded position, so they may be out of order or listed twice.
Module Unk01 on Amir_2719 (NRPS type1): adenylation selecting arginine [Structure-based inference; Mass spectrometry; Sequence-based prediction]
Module Unk02 on Amir_2719 (NRPS type1): adenylation selecting N5-formyl-N5-hydroxyornithine [Structure-based inference; Mass spectrometry; Sequence-based prediction]
Module Unk03 on Amir_2726 (NRPS type1): adenylation selecting 2,3-dihydroxybenzoic acid [Structure-based inference; Mass spectrometry; Sequence-based prediction]

References: PMID 22578145

This cluster makes mirubactin (MIBiG BGC0000392).

Compounds
- mirubactin: bioactivity: siderophore